Organism: Pseudomonas aeruginosa PAO1
Location: Cytoplasmic Membrane
General function: transport

## Gene Ontology
Component: plasma membrane
Process: transport

Protein: conserved hypothetical protein (PA3893)